Possible Homo sapiens genes, matched automatically to the figure's text: CXCR4, GSK3B, MTOR, CCND1
Possible Mus musculus genes, matched automatically to the figure's text: Cxcr4, Mtor, Myc, Ccnd1

Caption: Schematical representation of the protective mechanism of H2O2 preconditioning for improving the therapeutic potential of BMSCs. A low dose of H2O2 (50 μM) acts in the signaling pathways as a second messenger. H2O2 preconditioning-induced BMSC protection seems to involve augmenting the SDF-1/CXCR4 axis and activation of PI3K/Akt/mTOR and inhibiting GSK-3β activity, leading to enhancing abilities of BMSC proliferation, migration, angiogenesis, and anti-apoptosis. And the PI3K/Akt pathway is also one of the downstream pathways that activated the SDF-1/CXCR4 axis [, , –]. In addition, low-dose H2O2 directly activated this pathway through diffusion into the cytoplasm as a second messenger may be another activation pathway [, ]. The PI3K inhibitor (LY294002) could block the protective effect induced by 50 μM H2O2 preconditioning
Paper: Optimal H2O2 preconditioning to improve bone marrow mesenchymal stem cells’ engraftment in wound healing. Ling Guo, et al. Stem Cell Res Ther. 2020;11:434. PMC7545926, F8
Pathway figure: Schematical representation of the protective mechanism of H2O2 preconditioning for improving the therapeutic potential of BMSCs
